Transcription factor: Zfp263 (zinc finger protein 263)
Species: Mus musculus
Database: TRRUST v2
Content: regulatory links found by sentence-based text mining and checked by hand

Repressed targets (1):
- Col11a2 (collagen, type XI, alpha 2): PMID 12024037
